Complex: Ubiquitin E3 ligase (Vhl, Tceb1, Tceb2, Cul2, Rbx1)
Organism: Rattus norvegicus
Source: CORUM 5.0

Subunits:
- Cul2
- Elob
- Eloc
- Rbx1
- Vhl